Target: AP1M2
Organism: Homo sapiens
Identifier: Q9Y6Q5
Protein name: AP-1 complex subunit mu-2

Regulation collected from pathway and interaction resources:
GAK (Cyclin-G-associated kinase) acts on AP1M2 [HPRD, PhosphoPoint, SPIKE; PMID 10887964, 12010461, 16189514]
Binding partners, no direction known: AP1G1 [HPRD, SPIKE; PMID 10535737, 16189514]; AP1M1 [HPRD, SPIKE; PMID 10535737, 11157985, 16189514]; AP1S1 [HPRD, SPIKE; PMID 10535737, 16189514]; AP2B1 [HINT, HPRD, InnateDB, IntAct, SPIKE; PMID 33961781, 12086608, 25416956, 16189514]; NDRG1 [HPRD, SPIKE; PMID 17220478, 17145710]; PVR [HPRD, SPIKE; PMID 11573956, 16189514]; TGOLN2 [HPRD, SPIKE; PMID 7569928, 9794796, 16189514]

Intercellular roles and location: intracellular